Organism: Homo sapiens

## Subunits
Protein BEX2 (BEX2, UniProt Q9BXY8). Regulator of mitochondrial apoptosis and G1 cell cycle in breast cancer. Protects the breast cancer cells against mitochondrial apoptosis and this effect is mediated through the modulation of BCL2 protein family, which involves the positive regulation of anti-apoptotic member BCL2 and the negative regulation of pro-apoptotic members BAD, BAK1 and PUMA. Required for the normal cell cycle progression during G1 in breast cancer cells through the regulation of CCND1 and CDKN1A. Regulates the level of PP2A regulatory subunit B and PP2A phosphatase activity.
LIM domain-binding protein 1 (LDB1, UniProt Q86U70). Binds to the LIM domain of a wide variety of LIM domain-containing transcription factors. May regulate the transcriptional activity of LIM-containing proteins by determining specific partner interactions. Plays a role in the development of interneurons and motor neurons in cooperation with LHX3 and ISL1. Acts synergistically with LHX1/LIM1 in axis formation and activation of gene expression. Acts with LMO2 in the regulation of red blood cell development, maintaining erythroid precursors in an immature state (By similarity).
Rhombotin-2 (LMO2, UniProt P25791). Acts with TAL1/SCL to regulate red blood cell development. Also acts with LDB1 to maintain erythroid precursors in an immature state.
Helix-loop-helix protein 2 (NHLH2, UniProt Q02577). May serve as DNA-binding protein and may be involved in the control of cell-type determination, possibly within the developing nervous system.

Enzyme or complex: E-box sequence-binding complex